A pathway in Arabidopsis thaliana.

Interactions (the order is not curated; it follows the arrows of the diagram):
1. hexanoyl-CoA leads to olivetolic acid (catalysed by Olivetolic acid cyclase, Olivetol synthase)
2. Geranylneryl diphosphate -- olivetolic acid + cannabigerolic acid (CBGA)
3. cannabigerolic acid (CBGA) is converted to delta(9)-Tetrahydrocannabinolic acid (D9-THCA) (catalysed by Tetrahydrocannabinolic acid synthase (THCAS))
4. cannabigerolic acid (CBGA) is converted to Cannabidiolic acid (CBDA) (catalysed by [Cannabidiolic acid synthase (CBDAS)])
5. delta(9)-Tetrahydrocannabinolic acid (D9-THCA) is converted to Delta(9)-tetrahydrocannabinol (D9-THC) + [CO2]
6. Cannabidiolic acid (CBDA) is converted to Cannabidiol (CBD) + [CO2]

Also drawn, without a connecting line: Malonyl-CoA

Metabolites: delta(9)-Tetrahydrocannabinolic acid (D9-THCA) (CHEBI:67078), Cannabidiolic acid (CBDA) (CHEBI:3359), hexanoyl-CoA (CHEBI:62620), cannabigerolic acid (CBGA) (Wikidata Q27135612), Cannabidiol (CBD) (CHEBI:69478), Geranylneryl diphosphate (CHEBI:10698), Delta(9)-tetrahydrocannabinol (D9-THC) (CHEBI:66964), Malonyl-CoA (CHEBI:15531), [CO2] (CHEBI:16526), olivetolic acid (Wikidata Q3604545)

Pathway name: CBD synthetic pathway
Arabidopsis thaliana pathway, WikiPathways WP5392
Classified as: classic metabolic pathway

The biosynthesis pathway of cannabidiol (CBD) from hexanoyl-CoA.

Linked pathways: Cannabidiolic acid synthase (CBDAS)
References:
- Tahir MN et al. (2021) The biosynthesis of the cannabinoids. J Cannabis Res. PMID 33722296